# Gadodiamide (USP/INN)
KEGG drug D04284
Also called: Omniscan (TN)

[Properties]
Formula: C16H26N5O8. Gd
Exact mass: 574.1023
Mol weight: 573.66

[Efficacy]
Diagnostic aid (paramagnetic, brain disorders, spine disorders)

[Classification]
Anatomical Therapeutic Chemical (ATC) classification > V VARIOUS > V08 CONTRAST MEDIA > V08C MAGNETIC RESONANCE IMAGING CONTRAST MEDIA > V08CA Paramagnetic contrast media > V08CA03 Gadodiamide

[Comment]
ATC code: V08CA03
Chemical structure group: DG01184
Product (DG01184): D01645<US>

[Cross-references]
CAS: 131410-48-5
PubChem: 47206218
LigandBox: D04284
